ModelSEED model template for mycobacteria. Each reaction is followed by the functional roles that bring it into a model.

ATP + H+ + 2,3-Dihydroxybenzoate <=> PPi + (2,3-Dihydroxybenzoyl)adenylate (rxn01093; conditional)
  requires: 2,3-dihydroxybenzoate-AMP ligase (EC 2.7.7.58) [enterobactin] siderophore
S-Adenosyl-L-methionine + trans-Aconitate <=> S-Adenosyl-homocysteine + (E)-3-(Methoxycarbonyl)pent-2-enedioate (rxn04016; conditional)
  requires: Trans-aconitate 2-methyltransferase (EC 2.1.1.144)
S-Ribosylhomocysteine => Homocysteine + 4-5-dihydroxy-2-3-pentanedione (rxn05958; conditional)
  requires: S-ribosylhomocysteine lyase (EC 4.4.1.21)
2 H+ + phosphatidylserine didodecanoyl <=> CO2 + phosphatidylethanolamine didodecanoyl (rxn09197; conditional)
  requires: Phosphatidylserine decarboxylase (EC 4.1.1.65)
2 H+ + phosphatidylserine ditetradecanoyl <=> CO2 + phosphatidylethanolamine ditetradecanoyl (rxn09198; conditional)
  requires: Phosphatidylserine decarboxylase (EC 4.1.1.65)
2 H+ + phosphatidylserine ditetradec-7-enoyl <=> CO2 + phosphatidylethanolamine ditetradec-7-enoyl (rxn09199; conditional)
  requires: Phosphatidylserine decarboxylase (EC 4.1.1.65)
2 H+ + phosphatidylserine dihexadecanoyl <=> CO2 + phosphatidylethanolamine dihexadecanoyl (rxn09200; conditional)
  requires: Phosphatidylserine decarboxylase (EC 4.1.1.65)
2 H+ + phosphatidylserine dihexadec-9-enoyl <=> CO2 + phosphatidylethanolamine dihexadec-9enoyl (rxn09201; conditional)
  requires: Phosphatidylserine decarboxylase (EC 4.1.1.65)
2 H+ + phosphatidylserine dioctadecanoyl <=> CO2 + phosphatidylethanolamine dioctadecanoyl (rxn09202; conditional)
  requires: Phosphatidylserine decarboxylase (EC 4.1.1.65)
2 H+ + phosphatidylserine dioctadec-11-enoyl <=> CO2 + phosphatidylethanolamine dioctadec-11-enoyl (rxn09203; conditional)
  requires: Phosphatidylserine decarboxylase (EC 4.1.1.65)
Formate [inside] + 3 H+ [inside] + Ubiquinone-8 [inside] => CO2 [inside] + 2 H+ [outside] + Ubiquinol-8 [inside] (rxn10114; conditional)
  requires: Formate dehydrogenase O beta subunit (EC 1.2.1.2) AND Formate dehydrogenase N beta subunit (EC 1.2.1.2) AND Formate dehydrogenase N gamma subunit (EC 1.2.1.2) AND Formate dehydrogenase N alpha subunit (EC 1.2.1.2) AND Formate dehydrogenase O alpha subunit (EC 1.2.1.2) AND Formate dehydrogenase O gamma subunit (EC 1.2.1.2) AND Formate dehydrogenase H (EC 1.2.1.2)
2 H+ + Diisoheptadecanoylphosphatidylserine <=> CO2 + Diisoheptadecanoylphosphatidylethanolamine (rxn10232; conditional)
  requires: Phosphatidylserine decarboxylase (EC 4.1.1.65)
2 H+ + Dianteisoheptadecanoylphosphatidylserine <=> CO2 + Dianteisoheptadecanoylphosphatidylethanolamine (rxn10233; conditional)
  requires: Phosphatidylserine decarboxylase (EC 4.1.1.65)
2 H+ + Diisotetradecanoylphosphatidylserine <=> CO2 + Diisotetradecanoylphosphatidylethanolamine (rxn10234; conditional)
  requires: Phosphatidylserine decarboxylase (EC 4.1.1.65)
2 H+ + Diisopentadecanoylphosphatidylserine <=> CO2 + Diisopentadecanoylphosphatidylethanolamine (rxn10235; conditional)
  requires: Phosphatidylserine decarboxylase (EC 4.1.1.65)
2 H+ + Dianteisopentadecanoylphosphatidylserine <=> CO2 + Dianteisopentadecanoylphosphatidylethanolamine (rxn10236; conditional)
  requires: Phosphatidylserine decarboxylase (EC 4.1.1.65)
2 H+ + Diisohexadecanoylphosphatidylserine <=> CO2 + Diisohexadecanoylphosphatidylethanolamine (rxn10237; conditional)
  requires: Phosphatidylserine decarboxylase (EC 4.1.1.65)
Zn2+ [inside] + H+ [outside] + K+ [outside] <=> Zn2+ [outside] + H+ [inside] + K+ [inside] (rxn05315; conditional)
  requires: Cobalt-zinc-cadmium resistance protein CzcD
H+ [outside] + K+ [outside] + Cd2+ [inside] <=> H+ [inside] + K+ [inside] + Cd2+ [outside] (rxn05517; conditional)
  requires: Cobalt-zinc-cadmium resistance protein CzcD
Arsenate [inside] => Arsenate [outside] (rxn05506; conditional)
  requires: Arsenical pump membrane protein OR Arsenic efflux pump protein
Arsenite [inside] <=> Arsenite [outside] (rxn05507; conditional)
  requires: Arsenical pump membrane protein OR Arsenic efflux pump protein
Mg [inside] <=> Mg [outside] (rxn05616; conditional)
  requires: Magnesium transporter OR Magnesium and cobalt transport protein CorA

These steps belong to the pathway Virulence.